Rintatolimod Induces Antiviral Activities in Human Pancreatic Cancer Cells: Opening for an Anti-COVID-19 Opportunity in Cancer Patients?
Rintatolimod Induces Antiviral Activities in Human Pancreatic Cancer Cells: Opening for an Anti-COVID-19 Opportunity in Cancer Patients?. Dana A. M. Mustafa, et al. Cancers (Basel). 2021 Jun;13(12):2896. PMC8227153, F4

Schematic presentation of the overexpressed genes and the antiviral pathways activated by Rintatolimod. Rintatolimod (Ampligen; dsPoly (I: C12U)) enters the cells and targets the TLR3 in the endosome to start a cascade of actions. A—Stimulation of TLR3, which activates TICAM1 and TRIF3 that are involved in innate immunity against pathogens. Activation of TICAM1 and MyD88 mediate NF-kB expression that subsequently activates transcription factors such as IRF1 and IRF7. Interferon Regulatory Factors activate STAT1, 2, and 3 that stimulate the innate and acquired immune responses, mediate cellular responses to interleukin, and regulate inflammatory responses to infection. B—Activation of STAT1 and 2 upregulate the expression of OAS3, which induces the synthesis of 2′,5′-oligoadenylate (2–5 A) from ATP upon binding of dsRNA. 2–5 A activates RNase L, causing endonucleolytic cleavage of viral ssRNAs and blocking virus replication. C—TLR3 activation induces the expression of members of the IFIT family. The upregulation of IFIT1 and IFIT2 result in restriction of ssRNA virus replication in the cytosol. In addition, the IFIT family restricts virus replication through an alternation of protein synthesis and the ability of an antiviral protein to bind viral RNA directly. D—Activation of STAT 1, 2, and 3 activate the expression of interferon stimulatory genes (ISGs) like ISG15, which induces the antiviral state in the cytosol. ISG15 acts on ssRNA and directly degrades viral RNA. Treatment with Rintatolimod increased the expression of IFNAR1 and IFNAR2, which recognize interferon and activate JAK/STAT signaling pathways. E—Activation of STAT signaling pathways leads to the production of various cytokines, which results in the activation of the adaptive immune system. The pathway image was created with biorender.com.

Possible Homo sapiens genes, matched automatically to the figure's text: MYD88, TLR3, TICAM1, IRF1, IRF7, RNASEL, OAS3, IFIT2, IFIT1, IFNAR1, IFNAR2, ISG15
